2,3-Dehydro-gibberellin A9 (cpd08664) in ModelSEED biochemistry

formula C19H21O4, charge -1, mass 313.0; SMILES C=C1C[C@]23C[C@H]1CC[C@H]2[C@@]12CC=C[C@](C)(C(=O)O1)[C@H]2[C@@H]3C(=O)[O-]; InChIKey NJHXRWOUQCGQAV-PKZSZHAESA-M

Synonyms: 2,3-Didehydro-gibberellin A9

KEGG C11866

Formed in:
- Gibberellin A9 <=> 2 H+ + 2,3-Dehydro-gibberellin A9 (rxn04222, EC 1.14.11.-)
Consumed in:
- 2,3-Dehydro-gibberellin A9 => Gibberellin A7 (rxn04223, EC 1.14.11.-)